Reaction: D-galactaro-1,4-lactone(1-) (CHEBI:85317) => 5-dehydro-4-deoxy-D-glucarate(2-) (CHEBI:42819) + hydron (CHEBI:15378)

Catalytic residues:
- Lys166 (Lys166 in PDB 4hpn chain A, CATH 3.20.20.120): proton shuttle (general acid/base)
- Asp269 (Asp269 in PDB 4hpn chain A, CATH 3.20.20.120): modifies pKa
- Glu246 (Glu246 in PDB 4hpn chain A, CATH 3.20.20.120): metal ligand
- His296 (His296 in PDB 4hpn chain A, CATH 3.20.20.120): proton shuttle (general acid/base)
- Glu220 (Glu220 in PDB 4hpn chain A, CATH 3.20.20.120): metal ligand
- Asp194 (Asp194 in PDB 4hpn chain A, CATH 3.20.20.120): metal ligand
- Glu329 (Glu329 in PDB 4hpn chain A, CATH 3.20.20.120): proton shuttle (general acid/base)

Mechanism proposal 1 (rating 3 of 3): Catalyzes the ring opening of D-galactaro-1,4-lactone to yield 5-keto-4-deoxy-D-glucarate (KDG) via a beta-elimination reaction. This is a step in the oxidative degradation pathway of D-galacturonate, which allows Agrobacterium tumefaciens to utilise D-galacturonate as a sole carbon source. To a lesser extent, can also use D-glucaro-1,4-lactone as substrate to produce KDG, but cannot use D-galactaro-1,5-lactone, D-glucaro-6,3-lactone and linear D-glucarate.
Step 1. 
References: (PMID:22493433); (PMID:26750482); (PMID:24450804)

The enzyme is galactarolactone cycloisomerase (EC 5.5.1.27), M-CSA entry 483. Reference protein: gci (A9CEQ8) of Agrobacterium fabrum (strain C58 / ATCC 33970) (Agrobacterium tumefaciens (strain C58)).
Experimentally characterized enzymes in the galactarolactone cycloisomerase (D-galactarolactone 3-deoxy-2-keto-L-threo-hexarate isomerase) family convert D-galactarolactone to 3-deoxy-2-keto-hexarate as part of D-galacturonate catabolism. The characterized enzyme from Agrobacterium tumefaciens is also active on D-glucarolactone.
